HTR1A
Organism: Homo sapiens
Identifier: P08908
Protein name: 5-hydroxytryptamine receptor 1A

Regulation collected from pathway and interaction resources:
GNAI1 (Guanine nucleotide-binding protein G(i) subunit alpha-1) acts on HTR1A [Cellinker, HINT; PMID 8218170, 33762731, 37935376, 37935377, 38552625, 38720072]
HTR1B (5-hydroxytryptamine receptor 1B) acts on HTR1A [Cellinker, HINT, HPRD; PMID 11854302, 22035699]
TPH1 (Tryptophan 5-hydroxylase 1) activates HTR1A [CellTalkDB, Fantom5, HPMR, Wang, iTALK; PMID 32196115, 10953292]
CDK5 (Cyclin-dependent kinase 5) inhibits HTR1A [PhosphoSite, SIGNOR; PMID 30712943]
GABRB2 (Gamma-aminobutyric acid receptor subunit beta-2) acts on HTR1A [Cellinker; PMID 11854302]
GNAI2 (Guanine nucleotide-binding protein G(i) subunit alpha-2) acts on HTR1A [Cellinker; PMID 8218170]
GNAI3 (Guanine nucleotide-binding protein G(i) subunit alpha-3) acts on HTR1A [Cellinker, HPRD; PMID 8218170]
GPR26 (G protein-coupled receptor 26) acts on HTR1A [Cellinker, HPRD; PMID 11854302]
HTR1D (5-hydroxytryptamine receptor 1D) acts on HTR1A [Cellinker, HPRD; PMID 11854302]
S1PR1 (Sphingosine 1-phosphate receptor 1) acts on HTR1A [Cellinker, HPRD; PMID 11854302]
S1PR3 (Sphingosine 1-phosphate receptor 3) acts on HTR1A [Cellinker, HPRD; PMID 11854302]
SLC18A1+TPH1 complex acts on HTR1A [CellChatDB, CellPhoneDB; PMID 23328530]
SLC18A1+TPH2 complex acts on HTR1A [CellChatDB, CellPhoneDB; PMID 23328530]
SLC18A2+TPH1 complex acts on HTR1A [CellChatDB, CellPhoneDB; PMID 23328530]
SLC18A2+TPH2 complex acts on HTR1A [CellChatDB, CellPhoneDB; PMID 23328530]
SLC6A4+TPH1 complex acts on HTR1A [CellChatDB, CellPhoneDB; PMID 23328530]
SLC6A4+TPH2 complex acts on HTR1A [CellChatDB, CellPhoneDB; PMID 23328530]
YIF1B (Protein YIF1B) activates HTR1A [SIGNOR; PMID 18685031]
Signalling regulators without a cited paper, each acts on HTR1A: DDC [CellChatDB, CellPhoneDB]
Signalling regulators without a cited paper, each activates HTR1A: DEAF1 [Wang]
DEAF1 (Deformed epidermal autoregulatory factor 1 homolog) represses transcription of HTR1A [ExTRI, SIGNOR, TRRUST, DoRothEA confidence D; PMID 14507979, 16467535, 18499474, 18639564, 20026183, 22232550, 29636529]
CC2D1A (Coiled-coil and C2 domain-containing protein 1A) represses transcription of HTR1A [GOA, NTNU.Curated, SIGNOR, TFactS; PMID 12917378, 14756806, 20171170]
NR3C2 (Mineralocorticoid receptor) represses transcription of HTR1A [ExTRI, GEREDB, NTNU.Curated, TFactS; PMID 11278286, 9191104, 9284345]
HES1 (Transcription factor HES-1) represses transcription of HTR1A [ExTRI, GEREDB, Pavlidis2021, TRRUST, DoRothEA confidence D; PMID 18499474, 18639564]
REST (RE1-silencing transcription factor) represses transcription of HTR1A [ENCODE-proximal, ExTRI, GEREDB, NTNU.Curated, PAZAR, Pavlidis2021, TFactS; PMID 14756806, 15534042]
CC2D1B (Coiled-coil and C2 domain-containing protein 1B) represses transcription of HTR1A [SIGNOR; PMID 19423080]
FEV (Protein FEV) induces transcription of HTR1A [ExTRI, NTNU.Curated, TFactS; PMID 21182526]
HES6 (Transcription cofactor HES-6) induces transcription of HTR1A [ExTRI, GEREDB, TRRUST, DoRothEA confidence D; PMID 18499474]
MAZ (Myc-associated zinc finger protein) induces transcription of HTR1A [PAZAR, TFactS, TRRUST, DoRothEA confidence D; PMID 8626793]
NR3C1 (Glucocorticoid receptor) represses transcription of HTR1A [ExTRI, NTNU.Curated, TFactS; PMID 11278286]
PARP1 (Poly [ADP-ribose] polymerase 1) represses transcription of HTR1A [TRRUST; PMID 21990073]
SP1 (Transcription factor Sp1) induces transcription of HTR1A [DoRothEA-A, PAZAR, RegNetwork, TFactS, TRED, TRRUST, DoRothEA confidence A; PMID 8626793]
Transcription factors without a cited paper, each induces transcription of HTR1A: NFKB1, RELA [TFactS]
hsa-miR-135a targets the mRNA of HTR1A [miRTarBase; PMID 24952960]
5202 acts on HTR1A [Guide2Pharma; PMID 10431754, 1386736, 15628665, 9205951, 9550290, 9760039]
11957727 activates HTR1A [SIGNOR; PMID 9760039]
122187 inhibits HTR1A [SIGNOR; PMID 9760039]
127728 activates HTR1A [SIGNOR; PMID 9760039]
131907 activates HTR1A [SIGNOR; PMID 9760039]
163925 activates HTR1A [SIGNOR; PMID 9760039]
55752 inhibits HTR1A [SIGNOR; PMID 9760039]
57347 activates HTR1A [SIGNOR; PMID 9760039]
Phosphorylation at Thr314 by CDK5 [PhosphoSite, SIGNOR; PMID 30712943]
Binding partners, no direction known: FGFR1 [HINT, IntAct, Lit-BM-17; PMID 22035699, 25485703, 22553035]; HTR1A [HINT, HPRD, Lit-BM-17; PMID 11854302, 22035699, 25485703, 28920103, 22553035]

Intercellular roles and location: adhesion, cell adhesion, cell surface, extracellular, intracellular, plasma membrane, plasma membrane transmembrane, receptor, transmembrane